Enzyme: Transferred to 2.3.3.10
EC 4.1.3.5
Class: Lyases > Carbon-carbon lyases > Oxo-acid-lyases

## Comment
- Transferred entry: hydroxymethylglutaryl-CoA synthase. Now EC 2.3.3.10, hydroxymethylglutaryl-CoA synthase

## History
- EC 4.1.3.5 created 1961, deleted 2002
